EC 3.1.26.11: tRNase Z (BRENDA) (part 1 of 4)

Mayer, M.; Schiffer, S.; Marchfelder, A. tRNA 3' processing in plants: nuclear and mitochondrial activities differ (2000), Biochemistry, 39, 2096-2105.
Organisms: Solanum tuberosum, Triticum aestivum
Metals and ions: Ca2+ (optimal processing at 2 mM, nuclear RNase Z) [Triticum aestivum, Solanum tuberosum]; K+ [Solanum tuberosum]; K+ (30 mM, mitochondrial RNase Z) [Triticum aestivum]; Mg2+ (5 mM, mitochondrial RNase Z) [Triticum aestivum, Solanum tuberosum]
Activators (+): NH4+ (optimal processing at 2 mM, nuclear RNase Z) [Triticum aestivum, Solanum tuberosum]
Inhibitors (-): Ca2+ (more than 20 mM) [Solanum tuberosum, Triticum aestivum]; EDTA (10 mM) [Solanum tuberosum, Triticum aestivum]; K+ (more than 150 mM) [Solanum tuberosum, Triticum aestivum]; Mg2+ (more than 50 mM) [Solanum tuberosum, Triticum aestivum]; NH4+ (more than 100 mM) [Solanum tuberosum, Triticum aestivum]
Localisation: mitochondrion [Triticum aestivum, Solanum tuberosum]; nucleus [Triticum aestivum]
Subunits: x * 43000, mitochondrial RNase Z, SDS-PAGE [Triticum aestivum]
Molecular weight: 43000 Da (x * 43000, mitochondrial RNase Z, SDS-PAGE) [Triticum aestivum]; 122000 Da (gel filtration, nuclear RNase Z) [Triticum aestivum]; 165000 Da (gel filtration, mitochondrial RNase Z) [Triticum aestivum]
pH optimum: 8 [Solanum tuberosum]; 8 (nuclear RNase Z) [Triticum aestivum]; 8.4 (mitochondrial RNase Z) [Triticum aestivum]
Temperature optimum: 30 °C [Solanum tuberosum]; 30 °C (nuclear RNase Z) [Triticum aestivum]; 35 °C (mitochondrial RNase Z) [Triticum aestivum]
Purification: partial [Triticum aestivum]

Nashimoto, M.; Tamura, M.; Kaspar, R.L. Minimum requirements for substrates of mammalian tRNA 3' processing endoribonuclease (1999), Biochemistry, 38, 12089-12096.
Organisms: Sus scrofa
Substrates and products: R-ATM1 + H2O -> ? (small pre-tRNAArg construct); R-ATM10 + H2O -> ? (small pre-tRNAArg construct); R-ATM11 + H2O -> ? (small pre-tRNAArg construct); R-ATM2 + H2O -> ? (small pre-tRNAArg construct); R-ATM3 + H2O -> ? (small pre-tRNAArg construct); R-ATM4 + H2O -> ? (small pre-tRNAArg construct); R-ATM5 + H2O -> ? (small pre-tRNAArg construct); R-ATM7 + H2O -> ? (small pre-tRNAArg construct); R-ATM8 + H2O -> ? (small pre-tRNAArg construct); R-ATM9 + H2O -> ? (small pre-tRNAArg construct); R-ATW + H2O -> ? (small pre-tRNAArg); R-UUU + H2O -> ? (small pre-tRNAArg construct)
KM: 0.00032 mM for R-ATM2; 0.00041 mM for R-ATW; 0.00044 mM for R-ATM1; 0.00052 mM for R-ATM8; 0.00057 mM for R-ATM5; 0.00057 mM for R-UUU; 0.00058 mM for R-ATM7; 0.00059 mM for R-ATM3; 0.00063 mM for R-ATM9; 0.00065 mM for R-ATM10; 0.00066 mM for R-ATM4; 0.00068 mM for R-ATM11
Source tissue: liver
pH optimum: 7.5 (assay at)
Temperature optimum: 37 °C (assay at)

Nashimoto, M. Distribution of both lengths and 5' terminal nucleotides of mammalian pre-tRNA 3' trailers reflects properties of 3' processing endoribonuclease (1997), Nucleic Acids Res., 25, 1148-1154.
Organisms: Homo sapiens, Mus musculus, Sus scrofa
Substrates and products: R-A1 + H2O -> ? (pre-tRNAArg construct) [Mus musculus]; R-ACA19 + H2O -> ? (pre-tRNAArg construct) [Mus musculus]; R-ACA3 + H2O -> ? (pre-tRNAArg construct) [Mus musculus]; R-C1 + H2O -> ? [Mus musculus]; R-C1 + H2O -> ? (pre-tRNAArg construct) [Sus scrofa]; R-CCA19 + H2O -> ? (pre-tRNAArg construct) [Mus musculus, Sus scrofa]; R-CCA6 + H2O -> ? (pre-tRNAArg construct) [Sus scrofa]; R-CCA8 + H2O -> ? (pre-tRNAArg construct) [Sus scrofa]; R-CCG + H2O -> ? (pre-tRNAArg construct) [Mus musculus]; R-CUA + H2O -> ? (pre-tRNAArg construct) [Mus musculus]; R-G1 + H2O -> ? (pre-tRNAArg construct) [Mus musculus, Sus scrofa]; R-G10 + H2O -> ? (pre-tRNAArg construct) [Sus scrofa]; R-G13 + H2O -> ? (pre-tRNAArg construct) [Sus scrofa]; R-G15 + H2O -> ? (pre-tRNAArg construct) [Sus scrofa]; R-G19 + H2O -> ? (pre-tRNAArg construct) [Sus scrofa]; R-G3 + H2O -> ? (pre-tRNAArg construct) [Mus musculus, Sus scrofa]; R-G8 + H2O -> ? (pre-tRNAArg construct) [Sus scrofa]; R-GCA + H2O -> ? (pre-tRNAArg construct) [Mus musculus]; R-U1 + H2O -> ? (pre-tRNAArg construct) [Mus musculus]; R-UCA + H2O -> ? (pre-tRNAArg construct) [Mus musculus]
KM: 0.00073 mM for R-G10 [Sus scrofa]; 0.00078 mM for R-G8 [Sus scrofa]; 0.00085 mM for R-G3 [Sus scrofa]; 0.001 mM for R-G15 [Sus scrofa]; 0.0012 mM for R-G19 [Sus scrofa]; 0.0014 mM for R-G13 [Sus scrofa]
Localisation: cytosol [Mus musculus, Sus scrofa]; nucleus [Mus musculus, Sus scrofa]
Temperature optimum: 37 °C (assay at) [Mus musculus, Sus scrofa]

Nashimoto, M.; Geary, S.; Tamura, M.; Kaspar, R. RNA heptamers that direct RNA cleavage by mammalian tRNA 3' processing endoribonuclease (1998), Nucleic Acids Res., 26, 2565-2571.
Organisms: Mus musculus, Sus scrofa
Substrates and products: GENV7-Env + H2O -> ? (complex of SPH2 with 5' half tRNAArg) [Mus musculus, Sus scrofa]; T7M7-T3H + H2O -> ? (complex of SPH2 with 5' half tRNAArg) [Mus musculus, Sus scrofa]; T7M7-T7HM1 + H2O -> ? (complex of SPH2 with 5' half tRNAArg) [Mus musculus, Sus scrofa]; T7M7-T7HM2 + H2O -> ? (complex of SPH2 with 5' half tRNAArg) [Mus musculus, Sus scrofa]
Localisation: mitochondrion [Mus musculus, Sus scrofa]
pH optimum: 7.5 (assay at) [Mus musculus, Sus scrofa]
Temperature optimum: 37 °C (assay at) [Mus musculus, Sus scrofa]

Nashimoto, M.; Wesemann, D.R.; Geary, S.; Tamura, M.; Kaspar, R.L. Long 5' leaders inhibit removal of a 3' trailer from a precursor tRNA by mammalian tRNA 3' processing endoribonuclease (1999), Nucleic Acids Res., 27, 2770-2776.
Organisms: Sus scrofa
Substrates and products: R-L0 + H2o -> ? (wild type pre-tRNAArg); R-L3 + H2o -> ? (pre-tRNAArg construct); R-L6 + H2o -> ? (pre-tRNAArg construct)
KM: 0.0006 mM for R-L6; 0.00069 mM for R-L3; 0.00083 mM for R-L0

Han, S.J.; Kang, H.S. Purification and characterization of the precursor tRNA 3'-end processing nuclease from Aspergillus nidulans (1997), Biochem. Biophys. Res. Commun., 233, 354-358.
Organisms: Aspergillus nidulans
Specific activity: 4.6 µmol/min/mg
Molecular weight: 160000 Da (gel filtration)
pH optimum: 7.9 (assay at)
Temperature optimum: 30 °C (assay at)

Mörl, M.; Marchfelder, A. The final cut. The importance of tRNA 3'-processing (2001), EMBO Rep., 2, 17-20.
Organisms: Homo sapiens, Physarum sp., Rattus norvegicus, Saccharomyces cerevisiae
Localisation: mitochondrion [Rattus norvegicus, Saccharomyces cerevisiae, Physarum sp.]

Mohan, A.; Whyte, S.; Wang, X.; Nashimoto, M.; Levinger, L. The 3' end CCA of mature tRNA is an antideterminant for eukaryotic 3' -tRNase (1999), RNA, 5, 245-256.
Organisms: Drosophila melanogaster, Sus scrofa
Substrates and products: t-RNAHis48 + H2O -> ? [Drosophila melanogaster, Sus scrofa]; t-RNAHis48 3'C + H2O -> ? [Drosophila melanogaster, Sus scrofa]; t-RNAHis48 3'CC + H2O -> ? [Drosophila melanogaster, Sus scrofa]; tRNA(His48) + H2O -> ? [Drosophila melanogaster, Sus scrofa]; tRNAHis48 3'+ C + H2O -> ? [Sus scrofa]; tRNAHis48 3'+ CC + H2O -> ? [Sus scrofa]
Metals and ions: Mg2+ (highest reaction velocity at 3 mM) [Sus scrofa]; Mg2+ (highest reaction velocity at 0.3-1 mM) [Drosophila melanogaster]
Inhibitors (-): the product of the 3'-tRNase reaction is a competitive inhibitor [Drosophila melanogaster, Sus scrofa]
KM: 0.00002 mM for tRNA(His48) (at 37°C) [Sus scrofa]; 0.00004 mM for tRNA(His48) (at 28°C) [Sus scrofa]; 0.00008 mM for tRNA(His48) [Drosophila melanogaster]; 0.00009 mM for tRNAHis48 3'+ CC (CC is added to the 3'-end of tRNA) [Sus scrofa]; 0.00009 mM for tRNA(His48) (C is added to the 3'-end of tRNA) [Sus scrofa]
Temperature optimum: 28 °C [Drosophila melanogaster]

Oommen, A.; Li, X.; Gegenheimer, P. Cleavage specificity of chloroplast and nuclear tRNA 3'-processing nucleases (1992), Mol. Cell. Biol., 12, 865-875.
Organisms: Saccharomyces cerevisiae, Spinacia oleracea, Triticum aestivum
Substrates and products: pre-tRNA-CAG-trailer + H2O -> ? (5'-, 3'-extended chloroplast pre-tRNAPhe) [Spinacia oleracea]; pre-tRNA-CCA-trailer + H2O -> ? (3'-extended yeast pre-tRNAPhe) [Saccharomyces cerevisiae, Spinacia oleracea]; pre-tRNA-CCAOH-trailer + H2O -> ? (3'-mature chloroplast pre-tRNAPhe) [Saccharomyces cerevisiae, Triticum aestivum, Spinacia oleracea]
Localisation: chloroplast [Spinacia oleracea]
Source tissue: embryo [Triticum aestivum]

Nashimoto, M. Anomalous RNA substrates for mammalian tRNA 3' processing endoribonuclease (2000), FEBS Lett., 472, 179-186.
Organisms: Sus scrofa
Substrates and products: 415-nt CAT mRNA + H2O -> ? (5'-half portion of the E. coli chloramphenicol acetyltransferase mRNA); GT7H + H2O -> ? (complex of SPH2 with 5' half tRNA); GT7HM10 + H2O -> ? (complex of SPH2 with 5' half tRNA); GT7HM20 + H2O -> ? (complex of SPH2 with 5' half tRNA); GT7HM22 + H2O -> ? (complex of SPH2 with 5' half tRNA); T7-5 + H2O -> ? (complex of SPH2 with shorter RNA); T7M7 + H2O -> ? (complex of SPH2 with RNA heptamer); T7M71 + H2O -> ? (complex of SPH2 with RNA heptamer)

Nashimoto, M.; Tamura, M.; Kaspar, R.L. Selection of cleavage site by mammalian tRNA 3' processing endoribonuclease (1999), J. Mol. Biol., 287, 727-740.
Organisms: Sus scrofa
Substrates and products: R-ASA1 + H2O -> ? (pre-tRNAArg construct with one base-pair addition after the fifth base-pair of the acceptor stem); R-ASA2 + H2O -> ? (pre-tRNAArg construct with two base-pair additions after the fifth base-pair of the acceptor stem); R-ASA3 + H2O -> ? (pre-tRNAArg construct with three base-pair additions after the fifth base-pair of the acceptor stem); R-ASD1 + H2O -> ? (pre-tRNAArg construct with one base-pair deletion after the third base-pair of the acceptor stem); R-ASD2 + H2O -> ? (pre-tRNAArg construct with two base-pair deletions after the third base-pair of the acceptor stem); R-AT12A + H2O -> ? (pre-tRNAArg construct with one additional base-pair in the acceptor stem and one deleted base-pair in the T stem); R-AT12B + H2O -> ? (pre-tRNAArg construct with one deleted base-pair in the acceptor stem and one additional base-pair in the T stem); R-AT14 + H2O -> ? (pre-tRNAArg construct with one base-pair addition in both acceptor and T stems); R-AT16 + H2O -> ? (pre-tRNAArg construct with two base-pair additions in both acceptor and T stems); R-L0 + H2o -> ? (wild type pre-tRNAArg); R-TASD2 + H2O -> ?; R-TSA1 + H2O -> ? (pre-tRNAArg construct with one base-pair addition in the T stem); R-TSA2 + H2O -> ? (pre-tRNAArg construct with two base-pair additions in the T stem); R-TSD1 + H2O -> ? (pre-tRNAArg construct with one base-pair deletion in the T stem); R-TSD2 + H2O -> ? (pre-tRNAArg construct with two base-pair deletions in the T stem)
KM: 0.00085 mM for R-L0; 0.0011 mM for R-TASD2; 0.0016 mM for R-TSA2; 0.0019 mM for R-TSD1

Schierling, K.; Roesch, S.; Rupprecht, R.; Schiffer, S.; Marchfelder, A. tRNA 3' end maturation in archaea has eukaryotic features: the RNase Z from Haloferax volcanii (2002), J. Mol. Biol., 316, 895-902.
Organisms: Haloferax volcanii, Rattus norvegicus, Solanum tuberosum, Triticum aestivum, Xenopus laevis
Substrates and products: tRNA T3 + H2O -> ? (tRNA variant without the anticodon arm) [Haloferax volcanii]; tRNA T6 + H2O -> ? (tRNA variant without the anticodon arm) [Haloferax volcanii]
Metals and ions: K+ [Triticum aestivum]; K+ (optimum at 100 mM) [Xenopus laevis]; K+ (optimum at 10-25 mM) [Rattus norvegicus]; K+ (optimum at 5 mM) [Haloferax volcanii]; K+ (optimum at 30 mM) [Solanum tuberosum]; Mg2+ (optimum at 5 mM) [Haloferax volcanii]; Mg2+ (optimum at 1-5 mM) [Xenopus laevis]; Mg2+ (5 mM, mitochondrial RNase Z) [Triticum aestivum, Solanum tuberosum]; Mg2+ (optimum at 0-2 mM) [Rattus norvegicus]
Localisation: soluble [Haloferax volcanii]
pH optimum: 5.5 [Haloferax volcanii]; 6.5-8.5 [Xenopus laevis]; 7.2 [Rattus norvegicus]; 8 [Triticum aestivum, Solanum tuberosum]; 8.4 [Triticum aestivum]
Temperature optimum: 30 °C [Triticum aestivum, Solanum tuberosum]; 35 °C [Triticum aestivum]; 37 °C [Rattus norvegicus, Xenopus laevis]; 40 °C [Haloferax volcanii]

Kunzmann, A.; Brennicke, A.; Marchfelder, A. 5' End maturation and RNA editing have to precede tRNA 3' processing in plant mitochondria (1998), Proc. Natl. Acad. Sci. USA, 95, 108-113.
Organisms: Solanum tuberosum
Metals and ions: K+ (optimum at 30 mM); Mg2+ (5 mM, mitochondrial RNase Z)
Inhibitors (-): Ca2+ (more than 20 mM); K+; Mg2+ (more than 50 mM); NH4+
Localisation: mitochondrion
Source tissue: tuber
pH optimum: 8
Temperature optimum: 30 °C

Kruszka, K.; Barneche, F.; Guyot, R.; Ailhas, J.; Meneau, I.; Schiffer, S.; Marchfelder, A.; Echeverria, M. Plant dicistronic tRNA-snoRNA genes: a new mode of expression of the small nucleolar RNAs processed by RNase Z (2003), EMBO J., 22, 621-632.
Organisms: Arabidopsis thaliana, Rattus norvegicus
Substrates and products: Rib3 + H2O -> ? (substrate with mature 5'tRNA and 3' unprocessed snoRNA) [Arabidopsis thaliana]; Rib3 + H2O -> ? (5' mature dicistronic tRNAGly-snoR43.1 precursor RNA) [Arabidopsis thaliana]; Rib4 + H2O -> ? (substrate with mature 5'tRNA) [Arabidopsis thaliana]; Rib4 + H2O -> ? (5' and 3' mature dicistronic tRNAGly-snoR43.1 precursor RNA) [Arabidopsis thaliana]
Metals and ions: Mg2+ (optimum at 0-2 mM) [Rattus norvegicus]
Localisation: mitochondrion [Rattus norvegicus]
Source tissue: liver [Rattus norvegicus]
Cloning: expression in Escherichia coli [Arabidopsis thaliana]
Names used: RNaseZ [Arabidopsis thaliana]

Manam, S.; Van Tuyle, G.C. Separation and characterization of 5'- and 3'-tRNA processing nucleases from rat liver mitochondria (1987), J. Biol. Chem., 262, 10272-10279.
Organisms: Rattus norvegicus

Schiffer, S.; Rösch, S.; Marchfelder, A. Assigning a function to a conserved group of proteins: the tRNA 3'-processing enzymes (2002), EMBO J., 21, 2769-2777.
Organisms: Arabidopsis thaliana, Methanocaldococcus jannaschii, Triticum aestivum
Protein: rnz (Q58897) [Methanocaldococcus jannaschii]; ELAC (P60193) [Triticum aestivum]
Subunits: x * 45000, SDS-PAGE [Methanocaldococcus jannaschii]; homodimer (alpha2, 2 * 41000, SDS-PAGE) [Arabidopsis thaliana]; homodimer (alpha2, 2 * 43000, SDS-PAGE) [Triticum aestivum]
Molecular weight: 41000 Da (alpha2, 2 * 41000, SDS-PAGE) [Arabidopsis thaliana]; 43000 Da (alpha2, 2 * 43000, SDS-PAGE) [Triticum aestivum]; 45000 Da (x * 45000, SDS-PAGE) [Methanocaldococcus jannaschii]; 64000 Da (gel filtration) [Triticum aestivum]; 79000 Da (gel filtration) [Arabidopsis thaliana]
Cloning: expression in Escherichia coli [Arabidopsis thaliana, Methanocaldococcus jannaschii]

Schiffer, S.; Helm, M.; Theobald-Dietrich, A.; Giege, R.; Marchfelder, A. The plant tRNA 3' processing enzyme has a broad substrate spectrum (2001), Biochemistry, 40, 8264-8272.
Organisms: Solanum tuberosum
Substrates and products: tRNA T3 + H2O -> ? (without anticodon arm); tRNA T6 + H2O -> ? (without anticodon and variable arm); tRNATyr + H2O -> ? (wild type tRNA precursor)

Shibata, H.S.; Minagawa, A.; Takaku, H.; Takagi, M.; Nashimoto, M. Unstructured RNA is a substrate for tRNase Z (2006), Biochemistry, 45, 5486-5492.
Organisms: Bacillus subtilis, Escherichia coli, Homo sapiens, Pyrobaculum aerophilum, Saccharomyces cerevisiae, Sus scrofa, Thermotoga maritima
Substrates and products: usRNA1 + H2O -> ? (24 nt unstructured RNA) [Bacillus subtilis, Escherichia coli, Homo sapiens, Sus scrofa, Saccharomyces cerevisiae, Thermotoga maritima]; usRNA1 + H2O -> ? (24 nt unstructured RNA, no cleavage observed) [Pyrobaculum aerophilum]; usRNA10 + H2O -> ? (40 nt unstructured RNA) [Bacillus subtilis, Escherichia coli, Thermotoga maritima]; usRNA2 + H2O -> ? (24 nt unstructured RNA) [Bacillus subtilis, Escherichia coli, Thermotoga maritima]; usRNA3 + H2O -> ? (28 nt unstructured RNA) [Bacillus subtilis, Escherichia coli, Thermotoga maritima]; usRNA4 + H2O -> ? (39 nt unstructured RNA) [Bacillus subtilis, Escherichia coli, Thermotoga maritima]; usRNA5 + H2O -> ? (26 nt unstructured RNA) [Bacillus subtilis, Escherichia coli, Thermotoga maritima]; usRNA6 + H2O -> ? (26 nt unstructured RNA) [Bacillus subtilis, Escherichia coli, Thermotoga maritima]; usRNA7 + H2O -> ? (24 nt unstructured RNA) [Bacillus subtilis, Escherichia coli, Thermotoga maritima]; usRNA8 + H2O -> ? (43 nt unstructured RNA) [Bacillus subtilis, Escherichia coli, Thermotoga maritima]; usRNA9 + H2O -> ? (22 nt unstructured RNA) [Bacillus subtilis, Escherichia coli, Thermotoga maritima]
Metals and ions: MgCl2 (most active at 0-0.2 mM, weak activity above 3 mM) [Bacillus subtilis]; MnCl2 (most active at 0.05 mM) [Thermotoga maritima]; MnCl2 (most active at 1-5 mM) [Bacillus subtilis]
Source tissue: cell culture [Bacillus subtilis, Escherichia coli, Homo sapiens, Saccharomyces cerevisiae, Thermotoga maritima, Pyrobaculum aerophilum]; liver [Sus scrofa]
Cloning: expression in Escherichia coli [Bacillus subtilis, Escherichia coli, Homo sapiens, Saccharomyces cerevisiae, Thermotoga maritima, Pyrobaculum aerophilum]
Names used: 3' tRNase [Bacillus subtilis, Escherichia coli, Homo sapiens, Sus scrofa, Saccharomyces cerevisiae, Thermotoga maritima, Pyrobaculum aerophilum]; tRNase Z [Bacillus subtilis, Escherichia coli, Homo sapiens, Sus scrofa, Saccharomyces cerevisiae, Thermotoga maritima, Pyrobaculum aerophilum]; tRnaseZL [Homo sapiens, Sus scrofa, Saccharomyces cerevisiae]; tRnaseZS [Homo sapiens, Pyrobaculum aerophilum]

Schiffer, S.; Rosch, S.; Marchfelder, A. Recombinant RNase Z does not recognize CCA as part of the tRNA and its cleavage efficiency is influenced by acceptor stem length (2003), Biol. Chem., 384, 333-342.
Organisms: Arabidopsis thaliana, Methanocaldococcus jannaschii, Triticum aestivum
Substrates and products: IM0 + H2O -> ? (pre-tRNAIle with CCA 3'-trailer sequence) [Triticum aestivum, Arabidopsis thaliana, Methanocaldococcus jannaschii]; IM1 + H2O -> ? (pre-tRNAIle with CCG 3'-trailer sequence) [Triticum aestivum, Arabidopsis thaliana, Methanocaldococcus jannaschii]; IM2 + H2O -> ? (pre-tRNAIle with CUG 3'-trailer sequence) [Triticum aestivum, Arabidopsis thaliana, Methanocaldococcus jannaschii]; IM3 + H2O -> ? (pre-tRNAIle with UUG 3'-trailer sequence) [Triticum aestivum, Arabidopsis thaliana, Methanocaldococcus jannaschii]; IT1 + H2O -> ? (pre-tRNAIle with CCG and 50 nucleotide 3'-trailer sequence) [Triticum aestivum, Arabidopsis thaliana, Methanocaldococcus jannaschii]; IT2 + H2O -> ? (pre-tRNAIle with CUG and 50 nucleotide 3'-trailer sequence) [Triticum aestivum, Arabidopsis thaliana, Methanocaldococcus jannaschii]; IT3 + H2O -> ? (pre-tRNAIle with UUG and 50 nucleotide 3'-trailer sequence) [Triticum aestivum, Arabidopsis thaliana, Methanocaldococcus jannaschii]; ITO + H2O -> ? (pre-tRNAIle with CCA and 50 nucleotide 3'-trailer sequence) [Triticum aestivum, Arabidopsis thaliana, Methanocaldococcus jannaschii]; S5L + H2O -> ? (pre-tRNATyr construct with 5 base pairs in the acceptor stem) [Triticum aestivum, Arabidopsis thaliana, Methanocaldococcus jannaschii]; S6L + H2O -> ? (pre-tRNATyr construct with 6 base pairs in the acceptor stem) [Triticum aestivum, Arabidopsis thaliana, Methanocaldococcus jannaschii]; S7L + H2O -> ? (wild type pre-tRNAIle) [Triticum aestivum, Arabidopsis thaliana, Methanocaldococcus jannaschii]; S8L + H2O -> ? (pre-tRNATyr construct with 8 base pairs in the acceptor stem) [Triticum aestivum, Arabidopsis thaliana, Methanocaldococcus jannaschii]; S9L + H2O -> ? (pre-tRNATyr construct with 9 base pairs in the acceptor stem) [Triticum aestivum, Arabidopsis thaliana, Methanocaldococcus jannaschii]
Localisation: cytosol [Triticum aestivum]
Cloning: expression in Escherichia coli [Arabidopsis thaliana, Methanocaldococcus jannaschii]
Names used: RNaseZ [Triticum aestivum, Arabidopsis thaliana, Methanocaldococcus jannaschii]

Vogel, A.; Schilling, O.; Spath, B.; Marchfelder, A. The tRNase Z family of proteins: physiological functions, substrate specificity and structural properties (2005), Biol. Chem., 386, 1253-1264.
Organisms: Arabidopsis thaliana, Bacillus subtilis, Caenorhabditis elegans, Drosophila melanogaster, Escherichia coli, Haloferax volcanii, Thermotoga maritima, Homo sapiens, Methanocaldococcus jannaschii, Pyrobaculum aerophilum, Pyrococcus furiosus, Saccharomyces cerevisiae, Thermoplasma acidophilum
Protein: TRZ1 (Q8LGU7), TRZ2 (Q8L633), TRZ3 (Q8VYS2) [Arabidopsis thaliana]; rnz (P54548) [Bacillus subtilis]; elac-2 (O44476) [Caenorhabditis elegans]; RNaseZ (Q8MKW7) [Drosophila melanogaster]; rbn (P0A8V0) [Escherichia coli]; ELAC1 (Q9H777), ELAC2 (Q9BQ52) [Homo sapiens]; rnz (Q58897) [Methanocaldococcus jannaschii]; rnz (Q8ZTJ7) [Pyrobaculum aerophilum]; rnz (Q8U182) [Pyrococcus furiosus]; TRZ1 (P36159) [Saccharomyces cerevisiae]; rnz (Q9HJ19) [Thermoplasma acidophilum]
Names used: 3' tRNase [Drosophila melanogaster]; AthTrz1 [Arabidopsis thaliana]; AthTrz2 [Arabidopsis thaliana]; AthTrz3 [Arabidopsis thaliana]; AthTrz4 [Arabidopsis thaliana]; BsuTrz [Bacillus subtilis]; CelTrz [Caenorhabditis elegans]; DmeTrz [Drosophila melanogaster]; EcoTrz [Escherichia coli]; EcoZ [Escherichia coli]; Elac1 [Escherichia coli, Homo sapiens]; ELAC2 [Drosophila melanogaster, Homo sapiens]; HsaTrz1 [Homo sapiens]; HsaTrz2 [Homo sapiens]; HvoTrz [Haloferax volcanii, Pyrococcus furiosus, Thermoplasma acidophilum]; MjaTrz [Methanocaldococcus jannaschii]; PaeTrz [Pyrobaculum aerophilum]; RNase BN [Escherichia coli]; RNase Z [Escherichia coli, Bacillus subtilis, Thermotoga maritima, Methanocaldococcus jannaschii, Haloferax volcanii, Pyrococcus furiosus, Thermoplasma acidophilum, Pyrobaculum aerophilum, Saccharomyces cerevisiae, Caenorhabditis elegans, Drosophila melanogaster, Homo sapiens, Arabidopsis thaliana]; SceTrz [Saccharomyces cerevisiae]; TmaTrz [Thermotoga maritima]; tRNase Z [Escherichia coli, Bacillus subtilis, Thermotoga maritima, Methanocaldococcus jannaschii, Haloferax volcanii, Pyrococcus furiosus, Thermoplasma acidophilum, Pyrobaculum aerophilum, Saccharomyces cerevisiae, Caenorhabditis elegans, Drosophila melanogaster, Homo sapiens, Arabidopsis thaliana]; Trz1p [Saccharomyces cerevisiae]; YqiK [Bacillus subtilis]; ZiPD [Escherichia coli]

Pellegrini, O.; Nezzar, J.; Marchfelder, A.; Putzer, H.; Condon, C. Endonucleolytic processing of CCA-less tRNA precursors by RNase Z in Bacillus subtilis (2003), EMBO J., 22, 4534-4543.
Organisms: Bacillus subtilis
Substrates and products: pTyrI + H2O -> ? (pre-tRNATyr from Oenothera berteriana); trnB-THr + H2O -> ? (pre-tRNATHr with a 47 nucleotide 3' trailing sequence and CCA motif, no cleavage); trnI-Thr + H2O -> ? (pre-tRNAThr with a 83 nucleotide 3' trailing sequence, cleavage at one or two bases downstream the discriminator base); trnI-Thr-CAAATG-trailer + H2O -> ?; trnI-Thr-CCAATG-trailer + H2O -> ?; trnI-Thr-TAAATG-trailer + H2O -> ? (native trailer sequence); trnI-Thr-TCAATG-trailer + H2O -> ?
KM: 0.00058 mM for trnI-Thr-TCAATG-trailer; 0.00097 mM for trnI-Thr-TAAATG-trailer (native trailer sequence); 0.0022 mM for trnI-Thr-CAAATG-trailer (the first cytosine is the primary anti-determinant for RNaseZ); 0.0024 mM for trnI-Thr-CCAATG-trailer (CCA motif inhibits RNaseZ cleavage)
Source tissue: cell culture
Cloning: expression in Escherichia coli
Purification: His-tag fusion, Ni-affinity chromatography
Names used: 3' tRNase; RNaseZ; YqjK

Kostelecky, B.; Pohl, E.; Vogel, A.; Schilling, O.; Meyer-Klaucke, W. The crystal structure of the zinc phosphodiesterase from Escherichia coli provides insight into function and cooperativity of tRNase Z-family proteins (2006), J. Bacteriol., 188, 1607-1614.
Organisms: Escherichia coli
Subunits: dimer (homodimer, crystal structure)
Crystal structure: each monomer exhibits the typical metallo-beta-lactamase fold, 2 Zn2+ ions are complexed at the active site
Cloning: expression in Escherichia coli
Purification: affinity chromatography, gel filtration
Names used: RNase Z; tRNase Z; zinc phosphodiesterase; ZiPD

Ishii, R.; Minagawa, A.; Takaku, H.; Takagi, M.; Nashimoto, M.; Yokoyama, S. Crystal structure of the tRNA 3' processing endoribonuclease tRNase Z from Thermotoga maritima (2005), J. Biol. Chem., 280, 14138-14144.
Organisms: Thermotoga maritima
Source tissue: cell culture
Subunits: dimer (crystallization)
Cloning: expression in Escherichia coli BL21(DE3)
Purification: chromatography steps
Names used: RNase Z; tRNase Z

Ceballos-Chavez, M.; Vioque, A. Sequence-dependent cleavage site selection by RNase Z from the cyanobacterium Synechocystis sp. PCC 6803 (2005), J. Biol. Chem., 280, 33461-33469.
Organisms: Synechocystis sp.
Protein: strain PCC 6803
Substrates and products: pre-tRNAGlu-CCAN17 + H2O -> ?; pre-tRNAGlu-CCUN17 + H2O -> ?; pre-tRNAGlu-CUAN17 + H2O -> ?; pre-tRNAGlu-UCAN17 + H2O -> ?; pre-tRNAGlu-UUAN17 + H2O -> ?; pre-tRNAGlu-UUUN17 + H2O -> ?
KM: 0.00047 mM for pre-tRNAGlu-CCUN17 (40 mM Tris-HCl pH 7.5, 2 mM dithiothreitol); 0.00096 mM for pre-tRNAGlu-UUAN17 (40 mM Tris-HCl pH 7.5, 2 mM dithiothreitol); 0.00155 mM for pre-tRNAGlu-CUAN17 (40 mM Tris-HCl pH 7.5, 2 mM dithiothreitol)
kcat: 0.14 s-1 for pre-tRNAGlu-CCUN17 (40 mM Tris-HCl pH 7.5, 2 mM dithiothreitol); 0.28 s-1 for pre-tRNAGlu-CUAN17 (40 mM Tris-HCl pH 7.5, 2 mM dithiothreitol); 2.25 s-1 for pre-tRNAGlu-UUAN17 (40 mM Tris-HCl pH 7.5, 2 mM dithiothreitol)
Source tissue: cell culture
Cloning: expression in Escherichia coli BL21(DE3)pLys
Purification: nickel affinity chromatography
Names used: RNase Z

Spath, B.; Kirchner, S.; Vogel, A.; Schubert, S.; Meinlschmidt, P.; Aymanns, S.; Nezzar, J.; Marchfelder, A. Analysis of the functional modules of the tRNA 3' endonuclease (tRNase Z) (2005), J. Biol. Chem., 280, 35440-35447.
Organisms: Arabidopsis thaliana
Protein: TRZ1 (Q8LGU7)
Substrates and products: pre-tRNATyr + H2O -> ?
Source tissue: cell culture
Variants: C25G (dimerization, RNA binding, 33% activity compared to wild-type); C40G (dimerization, RNA binding, similar activity compared to wild-type); D185G (dimerization, RNA binding, 7% activity compared to wild-type); D58A (dimerization, RNA binding, no activity); Deletion A252 (dimerization, RNA binding, no activity); Delta200-212 (weak dimerization, no RNA binding, no activity); Delta270-280 (multimerization, no RNA binding, no activity); Delta49-164 (weak dimerization, no RNA binding, no activity); Delta51-60 (weak dimerization, no RNA binding, no activity); E208A (dimerization, RNA binding, 55% activity compared to wild-type); F51L (dimerization, RNA binding, similar activity compared to wild-type); G184V (weak dimerization, no RNA binding, no activity); G62V (dimerization, RNA binding, 26% activity compared to wild-type); H133L (dimerization, weak RNA binding, no activity); H226L (dimerization, RNA binding, no activity); H248L (multimerization, no RNA binding, no activity); H54L (dimerization, weak RNA binding, no activity); H56L (weak dimerization, weak RNA binding, no activity); H59L (multimerization, no RNA binding, no activity); K203I (multimerization, no RNA binding, no activity); L205I (weak dimerization, RNA binding, 56% activity compared to wild-type); P178A (dimerization, RNA binding, 74% activity compared to wild-type); P64A (dimerization, RNA binding, similar activity compared to wild-type); P83L (multimerization, no RNA binding, no activity); R252G (dimerization, RNA binding, 26% activity compared to wild-type); T186I (multimerization, no RNA binding, no activity); T210I (weak dimerization, RNA binding, 85% activity compared to wild-type); Y140L (weak dimerization, RNA binding, 30% activity compared to wild-type); Y253S (dimerization, RNA binding, 23% activity compared to wild-type)
Subunits: dimer (cross-linking, SDS-PAGE)
Cloning: expression in Escherichia coli BL21(DE3)pLys
Names used: tRNase Z; TRZ1

Yan, H.; Zareen, N.; Levinger, L. Naturally occurring mutations in human mitochondrial pre-tRNASer(UCN) can affect the transfer ribonuclease Z cleavage site, processing kinetics, and substrate secondary structure (2006), J. Biol. Chem., 281, 3926-3935.
Organisms: Homo sapiens
Substrates and products: pre-tRNAarg + H2O -> ?; pre-tRNASer(UCN) + H2O -> ? (wild type); pre-tRNASer(UCN)7443C + H2O -> ? (natural tRNA mutant); pre-tRNASer(UCN)7444U + H2O -> ? (natural tRNA mutant); pre-tRNASer(UCN)7445C + H2O -> ? (natural tRNA mutant); pre-tRNASer(UCN)7445G + H2O -> ? (natural tRNA mutant); pre-tRNASer(UCN)7510G + H2O -> ? (natural tRNA mutant); pre-tRNASer(UCN)7511G + H2O -> ? (natural tRNA mutant); pre-tRNASer(UCN)7512G + H2O -> ? (natural tRNA mutant)
KM: 0.000004 mM for pre-tRNASer(UCN)7512G (25 mM K-MOPS, pH 6.75, 2.5 mM CaCl2, 1 mM dithiothreitol, 5% glycerol, 4 U/ml RNasin, 100 microg/ml bovine serum albumin); 0.0000048 mM for pre-tRNASer(UCN) (25 mM K-MOPS, pH 6.75, 2.5 mM CaCl2, 1 mM dithiothreitol, 5% glycerol, 4 U/ml RNasin, 100 microg/ml bovine serum albumin); 0.0000069 mM for pre-tRNASer(UCN)7444U (25 mM K-MOPS, pH 6.75, 2.5 mM CaCl2, 1 mM dithiothreitol, 5% glycerol, 4 U/ml RNasin, 100 microg/ml bovine serum albumin); 0.0000076 mM for pre-tRNASer(UCN)7511G (25 mM K-MOPS, pH 6.75, 2.5 mM CaCl2, 1 mM dithiothreitol, 5% glycerol, 4 U/ml RNasin, 100 microg/ml bovine serum albumin); 0.0000108 mM for pre-tRNASer(UCN)7510G (25 mM K-MOPS, pH 6.75, 2.5 mM CaCl2, 1 mM dithiothreitol, 5% glycerol, 4 U/ml RNasin, 100 microg/ml bovine serum albumin); 0.0000197 mM for pre-tRNASer(UCN)7445C (25 mM K-MOPS, pH 6.75, 2.5 mM CaCl2, 1 mM dithiothreitol, 5% glycerol, 4 U/ml RNasin, 100 microg/ml bovine serum albumin); 0.000022 mM for pre-tRNAArg (25 mM K-MOPS, pH 6.75, 2 mM MgCl2, 1 mM dithiothreitol, 5% glycerol, 4 U/ml RNasin, 100 microg/ml bovine serum albumin); 0.0000633 mM for pre-tRNASer(UCN)7443C (25 mM K-MOPS, pH 6.75, 2.5 mM CaCl2, 1 mM dithiothreitol, 5% glycerol, 4 U/ml RNasin, 100 microg/ml bovine serum albumin); 0.0000855 mM for pre-tRNASer(UCN)7445G (25 mM K-MOPS, pH 6.75, 2.5 mM CaCl2, 1 mM dithiothreitol, 5% glycerol, 4 U/ml RNasin, 100 microg/ml bovine serum albumin); 0.000132 mM for pre-tRNAArg (25 mM K-MOPS, pH 6.75, 1 mM MnCl2, 1 mM dithiothreitol, 5% glycerol, 4 U/ml RNasin, 100 microg/ml bovine serum albumin)
kcat: 0.012 s-1 for pre-tRNASer(UCN)7445C (25 mM K-MOPS, pH 6.75, 2.5 mM CaCl2, 1 mM dithiothreitol, 5% glycerol, 4 U/ml RNasin, 100 microg/ml bovine serum albumin); 0.021 s-1 for pre-tRNAArg (25 mM K-MOPS, pH 6.75, 1 mM MnCl2, 1 mM dithiothreitol, 5% glycerol, 4 U/ml RNasin, 100 microg/ml bovine serum albumin); 0.05 s-1 for pre-tRNASer(UCN)7512G (25 mM K-MOPS, pH 6.75, 2.5 mM CaCl2, 1 mM dithiothreitol, 5% glycerol, 4 U/ml RNasin, 100 microg/ml bovine serum albumin); 0.05 s-1 for pre-tRNASer(UCN)7511G (25 mM K-MOPS, pH 6.75, 2.5 mM CaCl2, 1 mM dithiothreitol, 5% glycerol, 4 U/ml RNasin, 100 microg/ml bovine serum albumin); 0.05 s-1 for pre-tRNASer(UCN)7510G (25 mM K-MOPS, pH 6.75, 2.5 mM CaCl2, 1 mM dithiothreitol, 5% glycerol, 4 U/ml RNasin, 100 microg/ml bovine serum albumin); 0.07 s-1 for pre-tRNASer(UCN) (25 mM K-MOPS, pH 6.75, 2.5 mM CaCl2, 1 mM dithiothreitol, 5% glycerol, 4 U/ml RNasin, 100 microg/ml bovine serum albumin); 0.153 s-1 for pre-tRNASer(UCN)7444U (25 mM K-MOPS, pH 6.75, 2.5 mM CaCl2, 1 mM dithiothreitol, 5% glycerol, 4 U/ml RNasin, 100 microg/ml bovine serum albumin); 0.23 s-1 for pre-tRNASer(UCN)7443C (25 mM K-MOPS, pH 6.75, 2.5 mM CaCl2, 1 mM dithiothreitol, 5% glycerol, 4 U/ml RNasin, 100 microg/ml bovine serum albumin); 0.345 s-1 for pre-tRNASer(UCN)7445G (25 mM K-MOPS, pH 6.75, 2.5 mM CaCl2, 1 mM dithiothreitol, 5% glycerol, 4 U/ml RNasin, 100 microg/ml bovine serum albumin); 6.18 s-1 for pre-tRNAArg (25 mM K-MOPS, pH 6.75, 2 mM MgCl2, 1 mM dithiothreitol, 5% glycerol, 4 U/ml RNasin, 100 microg/ml bovine serum albumin)
Molecular weight: 40000 Da (SDS-PAGE); 86000 Da (SDS-PAGE)
Cloning: expressed in Sf-9 cells; expression in Escherichia coli BL21(DE3)
Purification: His-tag, Ni-affinity chromatography
Names used: (tRNase) Z; RNase Z; tRNase ZL; tRNase ZS